SARS2: innate immunity interactions
Curated in InnateDB. Organism: Homo sapiens.

Complex of 4 interactors (physical association). anti tag coimmunoprecipitation, fibroblast, kidney, PMID 18203720